Mapk8ip1: innate immunity interactions
Curated in InnateDB. Organism: Mus musculus.

- APP physically interacts with Mapk8ip1 (physical interaction). gst pull down, kidney cell line, PMID 12917434
- Complex of 3 interactors (physical association). coimmunoprecipitation, brain, PMID 19491104
- Complex of 3 interactors (physical association). pull down, epithelial cell, embryonic kidney cell line, PMID 12893827
- MAPK9 physically interacts with Mapk8ip1 (physical interaction). gst pull down, fibroblast, kidney cell line, PMID 14699111
- MAPT interacts with Mapk8ip1 (physical association). coimmunoprecipitation, brain, PMID 19491104
- Map2k7 physically interacts with Mapk8ip1 (physical interaction). gst pull down, fibroblast, kidney cell line, PMID 14699111
- Mapk8 physically interacts with Mapk8ip1 (physical interaction). coimmunoprecipitation, insulin secreting cell, insulinoma cell, PMID 11723054
- Mapk8ip1 interacts with App (physical association). coimmunoprecipitation, PMID 11517249; coimmunoprecipitation, Brain [cerebrum], PMID 11724784; coimmunoprecipitation, epithelial cell, embryonic kidney cell line, PMID 12893827
- Mapk8ip1 interacts with Klc1 (physical association). affinity chromatography technology, PMID 15767678; pull down, epithelial cell, embryonic kidney cell line, PMID 12893827